MNXR157642: Galactolipid galactosyltransferase(16:1(9Z)/16:1(9Z))

Reaction: 1,2-Diacyl-sn-glycerol(16:1(9Z)/16:2(9Z,12Z)) + Digalactosyl-diacylglycerol(n-C16 1) = 1,2-Diacyl-3-O-galactosyl-sn-glycerol(16:1(9Z)/16:2(9Z,12Z)) + 1,2-Diacyl-3-beta-D-galactosyl-sn-glycerol (n-C16 1)
Not balanced or not checked.
Compounds:
- 1,2-Diacyl-sn-glycerol(16:1(9Z)/16:2(9Z,12Z)) (MNXM1091521; biggM:12dgr1619Z162n4)
- Digalactosyl-diacylglycerol(n-C16 1) (MNXM147087; biggM:dgdg161)
- 1,2-Diacyl-3-O-galactosyl-sn-glycerol(16:1(9Z)/16:2(9Z,12Z)) (MNXM1093367; biggM:mgdg1619Z162n4)
- 1,2-Diacyl-3-beta-D-galactosyl-sn-glycerol (n-C16 1) (MNXM146469; biggM:mgdg161)

The same reaction in each source database:
- BiGG GGGT_HDE_HDE_10_h (Galactolipid galactosyltransferase(16:1(9Z)/16:1(9Z))): Digalactosyl-diacylglycerol(n-C16 1) + 1,2-Diacyl-sn-glycerol(16:1(9Z)/16:2(9Z,12Z)) = 1,2-Diacyl-3-beta-D-galactosyl-sn-glycerol (n-C16 1) + 1,2-Diacyl-3-O-galactosyl-sn-glycerol(16:1(9Z)/16:2(9Z,12Z))
